Graphical representation of Ingenuity Pathway Analysis results showing considerable overlap of the significantpredictor genes in the significant biologic pathways
Comprehensive molecular oncogenomic profiling and miRNA analysis of prostate cancer. Seema Sethi, et al. Am J Transl Res. 2013;5(2):200-211. PMC3612515, Figure 3

Automatic matches of the figure's words to Homo sapiens gene names (unchecked): ARHGAP21, YAP1, TEAD4, DYRK1B, SNX7, YWHAG, E2F4, YWHAZ, FANCC, BRAF, WNT7A, KRAS, MTUS2, CEBPB, NR3C1, PPP3CA, APBB1IP, MMP1, NOL3, FGF2, TP53, CUL4A, ITGAV, FOXO1, NAMPT, HSPG2, ANXA1, TGFB2, PANK1, TYMS
